Sodium Fluoride
Cricetinae, Comparative Toxicogenomics Database, MeSH D012969

Sodium Fluoride results in increased expression of mRNA:
- DDIT3 (PMID 19013231)
